Drug: Olesoxime (USAN/INN)
KEGG drug D11213

Properties
- Formula: C27H45NO
- Exact mass: 399.3501
- Mol weight: 399.65

Efficacy
- Neuroprotectant

Comment
- Treatment of neurodegenerative diseases

Cross-references
- CAS: 22033-87-0
- PubChem: 384585191
